# SAH_riboswitch regulon

Organism: Burkholderia vietnamiensis G4
Source: RegPrecise 3
Regulator type: RNA regulatory element
Size: 3 genes in 1 operons
Method: comparative genomics reconstruction; positions are relative to the first gene's start codon

Regulated operons:
Operon ahcY-PF04020-metF
  Element: TTTCCGAGGAGCGTT... at -149 (score 46.7)
  ahcY (Bcep1808_0232): Adenosylhomocysteinase (EC 3.3.1.1)
  PF04020 (Bcep1808_0233): Predicted membrane protein
  metF (Bcep1808_0234): 5,10-methylenetetrahydrofolate reductase (EC 1.5.1.20)

Biological process: Methionine metabolism
Effector: S-adenosylhomocysteine
Regulator family: RF01057
Regulog: SAH_riboswitch - Burkholderia
